Ortholog: myoneurin
KEGG ortholog K24385
Symbol: MYNN

[Functional classification]
KEGG Orthology (KO) > Brite Hierarchies > Protein families: genetic information processing > Transcription factors
Transcription factors > Eukaryotic type > Zinc finger > Cys2His2 BTB-ZF factors

[Genes in model organisms]
Homo sapiens (human): MYNN
Mus musculus (house mouse): Mynn
Rattus norvegicus (rat): Mynn
Danio rerio (zebrafish): mynn

[References]
Alliel PM et al. Myoneurin, a novel member of the BTB/POZ-zinc finger family highly expressed in human muscle. Biochem Biophys Res Commun 273:385-91 (2000) doi:10.1006/bbrc.2000.2862
